ERbBs
Signalling relations curated in SPIKE. Organism: Homo sapiens.

- Family with members: ERBB2, EGFR, ERBB3, ERBB4